Enzyme: phenylalanine---tRNA ligase
EC 6.1.1.20
Class: Ligases > Forming carbon-oxygen bonds > Ligases forming aminoacyl-tRNA and related compounds
Systematic name: L-phenylalanine:tRNAPhe ligase (AMP-forming)
Also called: phenylalanyl-tRNA synthetase; phenylalanyl-transfer ribonucleate synthetase; phenylalanine-tRNA synthetase; phenylalanyl-transfer RNA synthetase; phenylalanyl-tRNA ligase; phenylalanyl-transfer RNA ligase; L-phenylalanyl-tRNA synthetase; phenylalanine translase

## Reaction
ATP + L-phenylalanine + tRNAPhe = AMP + diphosphate + L-phenylalanyl-tRNAPhe

## Reactions in KEGG
ATP + L-Phenylalanine + tRNA(Phe) <=> AMP + Diphosphate + L-Phenylalanyl-tRNA(Phe) (R03660)

## Substrates
ATP; L-phenylalanine; tRNA(Phe)

## Products
AMP; diphosphate; L-phenylalanyl-tRNA(Phe)

## Pathways
Aminoacyl-tRNA biosynthesis (map00970)

## Orthologs
phenylalanyl-tRNA synthetase alpha chain (FARSA, pheS, K01889): human FARS2, FARSA; budding yeast FRS2, MSF1; Arabidopsis AT3G58140, AT4G39280; E. coli pheS
phenylalanyl-tRNA synthetase beta chain (FARSB, pheT, K01890): human FARSB; budding yeast FRS1; Arabidopsis AT1G72550; E. coli pheT

## History
EC 6.1.1.20 created 1972

## References
Stulberg MP. The isolation and properties of phenylalanyl ribonucleic acid synthetase from Escherichia coli B. J Biol Chem 242:1060-4 (1967) PMID:5335910
